# SIN3-ING1b complex II

Organism: Homo sapiens
Source: CORUM
Cell line: HeLa cells
Purification: anti bait coimmunoprecipitation; chromatography technology
Reference: PMID 11784859

SAP30 is a specific component of Sin3 complexes since it is absent in other HDAC1/2-containing complexes such as NuRD.

Subunits (16):
- ARID1A (AT-rich interaction domain 1A): AT-rich interactive domain-containing protein 1A
- HDAC1 (histone deacetylase 1): Histone deacetylase 1
- SMARCC2 (SWI/SNF related BAF chromatin remodeling complex subunit C2): SWI/SNF complex subunit SMARCC2
- SAP18 (Sin3A associated protein 18): Histone deacetylase complex subunit SAP18
- SMARCC1 (SWI/SNF related BAF chromatin remodeling complex subunit C1): SWI/SNF complex subunit SMARCC1
- SMARCA4 (SWI/SNF related BAF chromatin remodeling complex subunit ATPase 4): Transcription activator BRG1
- ARID4B (AT-rich interaction domain 4B): AT-rich interactive domain-containing protein 4B
- SAP30 (Sin3A associated protein 30): Histone deacetylase complex subunit SAP30
- HDAC2 (histone deacetylase 2): Histone deacetylase 2
- SMARCB1 (SWI/SNF related BAF chromatin remodeling complex subunit B1): SWI/SNF-related matrix-associated actin-dependent regulator of chromatin subfamily B member 1
- ACTL6A (actin like 6A): Actin-like protein 6A
- SMARCD1 (SWI/SNF related BAF chromatin remodeling complex subunit D1): SWI/SNF-related matrix-associated actin-dependent regulator of chromatin subfamily D member 1
- RBBP7 (RB binding protein 7, chromatin remodeling factor): Histone-binding protein RBBP7
- SIN3A (SIN3 transcription regulator family member A): Paired amphipathic helix protein Sin3a
- RBBP4 (RB binding protein 4, chromatin remodeling factor): Histone-binding protein RBBP4
- ING1 (inhibitor of growth family member 1): Inhibitor of growth protein 1

Functions: histone deacetylase activity; nucleus; DNA topological change; chromatin remodeling; negative regulation of DNA-templated transcription; regulation of DNA-binding transcription factor activity; chromosome organization
